MNXR198000: malonyl-CoA:cyanidin-3-O-(6-caffeoyl-beta-D-glucoside)-5-O-beta-D-glucoside 6'''-O-malonyltransferase

Reaction: malonyl-CoA (MNXM1106093) + Shisonin (MNXM1369265) = Malonylshisonin (MNXM1372115) + CoA (MNXM727276)
Mass and charge balanced.
Compounds:
- malonyl-CoA (MNXM1106093; chebi:57384), C24H33N7O19P3S, charge -5, SMILES CC(C)(COP(=O)([O-])OP(=O)([O-])OC[C@H]1O[C@@H](N2C=NC3=C2N=CN=C3N)[C@H](O)[C@@H]1OP(=O)([O-])[O-])[C@@H](O)C(=O)NCCC(=O)NCCSC(=O)CC(=O)[O-]
- Shisonin (MNXM1369265; seedM:cpd08879), C36H36O18, charge 0, SMILES O=C1C=C2OC(C3=CC=C(O)C(O)=C3)=C(O[C@@H]3O[C@H](COC(=O)/C=C/C4=CC=C(O)C=C4)[C@@H](O)[C@H](O)[C@H]3O)C=C2C(O[C@@H]2O[C@H](CO)[C@@H](O)[C@H](O)[C@H]2O)=C1
- Malonylshisonin (MNXM1372115; seedM:cpd15015), C39H37O21, charge -1, SMILES O=C1C=C2OC(C3=CC=C(O)C(O)=C3)=C(O[C@@H]3O[C@H](COC(=O)/C=C/C4=CC=C(O)C=C4)[C@@H](O)[C@H](O)[C@H]3O)C=C2C(O[C@@H]2O[C@H](COC(=O)CC(=O)[O-])[C@@H](O)[C@H](O)[C@H]2O)=C1
- CoA (MNXM727276; chebi:57287), C21H32N7O16P3S, charge -4, SMILES CC(C)(COP(=O)([O-])OP(=O)([O-])OC[C@H]1O[C@@H](N2C=NC3=C2N=CN=C3N)[C@H](O)[C@@H]1OP(=O)([O-])[O-])[C@@H](O)C(=O)NCCC(=O)NCCS
EC numbers: 2.3.1.172 (anthocyanin 5-O-glucoside 6'''-O-malonyltransferase)

The same reaction in each source database:
- ModelSEED rxn07700 (malonyl-CoA:cyanidin-3-O-(6-caffeoyl-beta-D-glucoside)-5-O-beta-D-glucoside 6'''-O-malonyltransferase; R07910; glucoside 6'''-O-malonyltransferase; malonyl-CoA:cyanidin-3-O-(6-caffeoyl-beta-D-glucoside)-5-O-beta-D-): Malonyl-CoA + Shisonin = CoA + Malonylshisonin
